(R)-pantothenate biosynthesis in Listeria monocytogenes serotype 4a (strain HCC23)

Class: Cofactor biosynthesis

Sub-pathway: (R)-pantoate from 3-methyl-2-oxobutanoate
Step 1 of 2: 3-methyl-2-oxobutanoate hydroxymethyltransferase, gene panB (LMHCC_0655), UniProt B8DC24, EC 2.1.2.11
  (6R)-5,10-methylene-5,6,7,8-tetrahydrofolate + 3-methyl-2-oxobutanoate + H2O = 2-dehydropantoate + (6S)-5,6,7,8-tetrahydrofolate [RHEA:11824]
  Cofactors: Mg(2+)
  Location: Cytoplasm
  Evidence for the pathway: by sequence model

Sub-pathway: beta-alanine from L-aspartate
Step 1 of 1: Aspartate 1-decarboxylase, gene panD (LMHCC_0657), UniProt B8DC26, EC 4.1.1.11
  L-aspartate + H(+) = beta-alanine + CO2 [RHEA:19497]
  Cofactors: pyruvate
  Location: Cytoplasm
  Evidence for the pathway: by sequence model

Sub-pathway: (R)-pantothenate from (R)-pantoate and beta-alanine
Step 1 of 1: Pantothenate synthetase, gene panC (LMHCC_0656), UniProt B8DC25, EC 6.3.2.1
  (R)-pantoate + beta-alanine + ATP = (R)-pantothenate + AMP + diphosphate + H(+) [RHEA:10912]
  Location: Cytoplasm
  Function: Catalyzes the condensation of pantoate with beta-alanine in an ATP-dependent reaction via a pantoyl-adenylate intermediate.
  Evidence for the pathway: by sequence model
